Research Advances in Multi-Omics on the Traditional Chinese Herb Dendrobium officinale
Research Advances in Multi-Omics on the Traditional Chinese Herb Dendrobium officinale. Yue Wang, et al. Front Plant Sci. 2021;12:808228. PMC8787213, F1

The biosynthetic pathway for terpenoid indole alkaloids in Dendrobium officinale. The alkaloid biosynthesis contains the precursor formation from the shikimate, MEP, and MVA pathways and the alkaloid pathway. 2P-CDP-MEP, 2-phospho-4-(cytidine 5′-diphospho)-2-C-methyl-D-erythritol; 3I-GP, (3-indoyl)-glycerolphosphate; 3P-SH, shikimate 3-phosphate; 5P-CPDRC, 1-(2-carboxyphenylamino)-1′-deoxy-D-ribulose 5-phosphate; CDP-MEP, 4-(cytidine 5′-diphoshpo)-2-C-methyl-D-erythritol; cMEPP, 2-C-methyl-D-erythritol-2,4-cyclodiphosphate; CV-5P-SH, 5-O-(1-carboxyvinyl)-3-phosphoshikimate; DDAH, 7P-2-dehydro-3-deoxy-D-arabino-heptonate; DMAPP, dimethylallyl-PP; DQ, 3-dehydroquinate; DSH, 3-dehydroshikimate; DXP, 1-deoxy-D-xylulose-5-phosphate; EP, D-erythrose 4-phosphate; HMBPP, 1-hydroxy-2-methyl-2-butenyl-4-diphosphate; HMG-CoA, 3-hydroxy-3-methylglutaryl-CoA; IPP, isopentenyl-PP; MEP, 2-C-methyl-D-erythritol-4-phosphate; PPV, phosphoenolpyruvate; PRA, N-(5-phospho-β-D-ribosyl)-anthranilate; 7-DLH, 7-deoxyloganate 7-hydroxylase; AACT, acetyl-CoA acetyltransferase; AS, anthranilate synthase; CMK, 4-diphosphocytidyl-2C-methyl-D-erythritol kinase; CMS, 4-diphosphocytidyl-2C-methyl-D-erythritol synthase; CPR, NADPH-hemoprotein reductase; CS, chorismate synthase; DHQ, 3-dehydroquinate dehydratase; DHQS, 3-dehydroquinate synthase; DHS, 3-deoxy-7-phosphoheptulonate synthase; DHy, dehydrogenase; DXR, 1-deoxy-D-xylulose-5-phosphate reductoisomerase; DXS, 1-deoxyxylulose-5-phosphate synthetase; EPSPS, 3-phosphoshikimate 1-carboxyvinyltransferase; G10H, geraniol 10-hydroxylase; G8H, geraniol 8-hydroxylase; GPP, geranyl diphosphate diphosphatase; GES, geranyl diphosphate synthase; GS, geissoschizine synthase; HD, hydroxylase; HDR, 4-hydroxy-3-methylbut-2-en-1-yl diphosphate reductase; HDS, 1-hydroxy-2-methyl-2-(E)-butenyl-4- diphosphate synthase; HMGR, HMG-CoA reductase; HMGS, HMG-CoA synthase; IGPS, indole-3-glycerolphosphate synthase; IPI, IPP isomerase; LAMT, loganate O-methyltransferase; MCS, 2-C-methyl-D-erythritol 2,4- cyclodiphosphate synthase; MPDC, mevalonate diphosphate decarboxylase; MVK, mevalonate kinase; PMK, phosphomevalonate kinase; PNAE, polyneuridine-aldehyde esterase; PRAI, phosphoribosylanthranilate isomerase; QSDH, quinate/shikimate dehydrogenase; SCS, secologanin synthase; SG, strictosidine β-D-glucosidase; SK, shikimate kinase; SKDH, shikimate dehydrogenase; STR, strictosidine synthase; TDC, tryptophan decarboxylase; TrpD, anthranilate phosphoribosyltransferase; TSB, tryptophan synthase; UGT8, 7-deoxyloganetic acid glucosyltransferase; VS, vinorine synthase.

Candidate Homo sapiens genes, from OCR of the figure and alias matching: UGT8, KLHL27, MVK
